Pathway: L-isoleucine biosynthesis
Organism: Shewanella pealeana (strain ATCC 700345 / ANG-SQ1)

Class: Amino-acid biosynthesis

Sub-pathway: L-isoleucine from 2-oxobutanoate
Step 3 of 4: Dihydroxy-acid dehydratase, gene ilvD (Spea_0348), UniProt A8GZD9, EC 4.2.1.9
  (2R)-2,3-dihydroxy-3-methylbutanoate => 3-methyl-2-oxobutanoate + H2O [RHEA:24809]
  (2R,3R)-2,3-dihydroxy-3-methylpentanoate => (S)-3-methyl-2-oxopentanoate + H2O [RHEA:27694]
  Cofactors: [2Fe-2S] cluster, Mg(2+)
  Evidence for the pathway: by sequence model
